CMA1
Organism: Homo sapiens

Complexes listed under this subunit:
- CMA1 x2 [PDB; PDB:4afq, PDB:4afu, PDB:4ag2, PDB:4afz]